ACADM deficiency
KEGG variant 34v1, Homo sapiens
Type: Loss of function
Gene: ACADM  medium-chain specific acyl-CoA dehydrogenase, mitochondrial isoform a precursor

Variations
* mutations; OmimVar: 607008

Networks
* beta-Oxidation in mitochondria (nt06020)

Diseases
* MCAD deficiency (H00488)

References
* Andresen BS et al. The molecular basis of medium-chain acyl-CoA dehydrogenase (MCAD) deficiency in compound heterozygous patients: is there correlation between genotype and phenotype? Hum Mol Genet 6:695-707 (1997) PMID:9158144
